Caption: Changes in transcript levels of the protein synthesis process. The (A) RNA transport, (B) Ribosome and (C) Aminoacyl-tRNA synthesis pathway belong to the translation gene set, the (D) protein translocation, and (E) protein processing and (F) protein degradation pathway belong to the folding, sorting and degradation gene set. Among the six pathways, the up- and down-regulated pathways are marked with red and blue arrows, respectively. The boxes indicate fold-change in gene expression of YlΔA1-FAR compared to WT-FAR control. Red boxes indicate upregulated gene expression, and blue boxes indicate downregulation gene expression (p < 0.05).
Paper: Non-homologous End Joining-Mediated Insertional Mutagenesis Reveals a Novel Target for Enhancing Fatty Alcohols Production in Yarrowia lipolytica. Mengxu Li, et al. Front Microbiol. 2022;13:898884. PMC9082995, F5
Pathway figure: Non-homologous End Joining-Mediated Insertional Mutagenesis Reveals a Novel Target for Enhancing Fatty Alcohols Production in Yarrowia lipolytica
